Pathway figure: Repurposing metformin: an old drug with new tricks in its binding pockets
Paper: Repurposing metformin: an old drug with new tricks in its binding pockets. Rosina Pryor, et al. Biochem J. 2015 Nov 1;471(Pt 3):307-322. PMC4613459, F2
Automatic matches of the figure's words to Homo sapiens gene names (unchecked): STAT3, IGF1, IGF1R, CCND1, TSC1, RHEB

Caption: At the systemic level metformin may inhibit tumour development by reducing insulin/IGF-1 signalling, preventing the release of pro-inflammatory cytokines through NF-κB and enhancing the immune response [mediated by natural killer cells (NK cells) and cytolytic T-cells (T-cells)] to cancer cells. Metformin also has direct effects in cancer cells, many of which are mediated by AMPK. When activated, AMPK disrupts cancer cell energy metabolism by inhibiting fatty acid synthesis (inhibition of ACC) and suppressing the Warburg phenotype mediated by the action of the hypoxia-induced factor (HIF-1) on the glycolytic enzymes pyruvate kinase (PDK) and pyruvate dehydrogenase (PDH). AMPK may also block folate and methionine metabolism, which is required for nucleotide synthesis. AMPK down-regulates the oncogene c-MYC by inducing the expression of Dicer and up-regulates the tumour suppressor p53 by inhibiting its negative regulator MDMX. Furthermore, AMPK blocks the mTORC1 signalling pathway by inhibiting Raptor and activating TSC2. AMPK independent mechanisms have also been described. Metformin can protect against DNA damage by inhibiting complex I and suppressing ROS production. Metformin also inhibits hexokinase activity and impairs glucose uptake. Metformin can block mTORC1 signalling in the absence of AMPK via inhibition of Rag GTPases. Additionally, metformin reduces levels of the cell cycle regulator cyclin D1 in a p53- and REDD1-dependent manner. Finally, metformin promotes apoptosis by down-regulating the Stat3/Bcl-2 pathway through release of cytochrome C and also promotes autophagy.
